Pathway: CTP biosynthesis via de novo pathway
Organism: Shigella flexneri

Class: Pyrimidine metabolism

Sub-pathway: UDP from UMP (UMPK route)
Step 1 of 1: Uridylate kinase, gene pyrH (SF0161), UniProt P0A7F2, EC 2.7.4.22
  UMP + ATP = UDP + ADP [RHEA:24400]
  Regulation: Allosterically activated by GTP. Inhibited by UTP.
  Location: Cytoplasm
  Evidence for the pathway: by sequence model

Sub-pathway: CTP from UDP
Step 2 of 2: CTP synthase, gene pyrG (SF2795), UniProt P0A7E8, EC 6.3.4.2
  UTP + L-glutamine + ATP + H2O = CTP + L-glutamate + ADP + phosphate + 2 H(+) [RHEA:26426]
  L-glutamine + H2O = L-glutamate + NH4(+) [RHEA:15889]
  UTP + NH4(+) + ATP = CTP + ADP + phosphate + 2 H(+) [RHEA:16597]
  Regulation: Allosterically activated by GTP, when glutamine is the substrate; GTP has no effect on the reaction when ammonia is the substrate. The allosteric effector GTP functions by stabilizing the protein conformation that binds the tetrahedral intermediate(s) formed during glutamine hydrolysis. Inhibited by the product CTP, via allosteric rather than competitive inhibition.
  Evidence for the pathway: by sequence model
